A KEGG ortholog group

## Reactions catalysed
Daidzein + NADPH + H+ <=> (R)-Dihydrodaidzein + NADP+ (R13054)

## Pathways
Degradation of flavonoids (map00946)
Metabolic pathways (map01100)

## Modules
Equol biosynthesis, daidzein => equol (M00966)

Name of this ortholog: daidzein reductase
KEGG ortholog K26069
Symbol: dznr
EC: 1.3.1.-

## Cross-references
COG: COG1902

## References
Shimada Y et al. Cloning and expression of a novel NADP(H)-dependent daidzein reductase, an enzyme involved in the metabolism of daidzein, from equol-producing Lactococcus strain 20-92. Appl Environ Microbiol 76:5892-901 (2010) doi:10.1128/AEM.01101-10
Kawada Y et al. The production of S-equol from daidzein is associated with a cluster of three genes in Eggerthella sp. YY7918. Biosci Microbiota Food Health 35:113-21 (2016) doi:10.12938/bmfh.2015-023
